PRKAB1
Type: protein
Organism: Homo sapiens
Identifier: Q9Y478
Protein name: 5'-AMP-activated protein kinase subunit beta-1

Curated causal relations that act on it:
1. PRKAA1 (5'-AMP-activated protein kinase catalytic subunit alpha-1) up-regulates PRKAB1 by phosphorylation at Ser108 (SKLPLTRsHNNFVAI); acting in AMPK; target in AMPK.
  Evidence (PMID 17728241; Homo sapiens): Mutation of serine 108 to alanine, an autophosphorylation site within the glycogen binding domain of the beta1 subunit, almost completely abolishes activation of ampk by a-769662 in cells and in vitro, while only partially reducing activation by amp
2. ULK2 (Serine/threonine-protein kinase ULK2) down-regulates PRKAB1 by phosphorylation; target in AMPK.
  Evidence (PMID 21460634; Homo sapiens): Ulk1/2 in turn phosphorylates all three subunits of ampk and thereby negatively regulates its activity